7-cyano-7-deazaguanine biosynthesis in Pseudomonas aeruginosa (strain LESB58)

Class: Purine metabolism

Member: 7-cyano-7-deazaguanine synthase, gene queC (PLES_43381), UniProt B7UXV6, EC 6.3.4.20
  7-carboxy-7-carbaguanine + NH4(+) + 2 ATP => 7-cyano-7-carbaguanine + 2 AMP + 2 diphosphate + 2 H(+) [RHEA:27982]
  7-carboxy-7-carbaguanine + ATP + H(+) => 7-carboxyadenylyl-7-carbaguanine + diphosphate [RHEA:85175]
  7-carboxyadenylyl-7-carbaguanine + NH4(+) => 7-amido-7-carbaguanine + AMP + 2 H(+) [RHEA:85179]
  7-amido-7-carbaguanine + ATP => 7-iminomethyladenylyl-7-carbaguanine + diphosphate [RHEA:85183]
  7-iminomethyladenylyl-7-carbaguanine => 7-cyano-7-carbaguanine + AMP + H(+) [RHEA:85187]
  Cofactors: Zn(2+)
  Function: Catalyzes the ATP-dependent conversion of 7-carboxy-7-deazaguanine (CDG) to 7-cyano-7-deazaguanine (preQ(0)).
  Evidence for the pathway: by sequence model
